Cellulose biosynthesis

Organism: Oryza sativa
Source: Plant Reactome R-OSA-1119314; GO: cellulose biosynthetic process (GO:0030244)

cellulose biosynthesis
Beta 1-4 addition of D-glucose residues to a beta 1-4 glucan chain to produce Cellulose (a beta 1-4 linked glucan chain with 500 to 14,000 monomers)
Developed by Gramene.org
References, PMID: 22629257

Part of: Carbohydrate metabolism

Steps:

Step 1: Cellulose synthase (UDP-forming)
Reaction: UDP-Glc [cytosol] + (1,4-beta-D-glucan) [plant-type cell wall] → UDP [cytosol] + (1,4-beta-D-glucan) [plant-type cell wall]
Enzyme or catalyst: cellulose synthase [plasma membrane], cellulose synthase (UDP-forming) activity (EC 2.4.1.12)
Beta 1-4 addition of D-glucose residues to a beta 1-4 glucan chain to produce Cellulose (a beta 1-4 linked glucan chain with 500 to 14,000 monomers)
Where:
  UDP-Glc = UDP-alpha-D-glucose(2-)
  cellulose synthase = any of CESA1 - cellulose synthase A1 (LOC_OS05G08370.1), CSLD3 - cellulose synthase-like protein D3 (LOC_OS08G25710.1), CSLD1, CSLD5 - cellulose synthase-like protein D5 (LOC_OS06G22980.1), CESA4 - cellulose synthase A4 (LOC_OS01G54620.1), CESA9 - cellulose synthase A9 (LOC_OS09G25490.1), CSLD4 - cellulose synthase-like protein D4 (LOC_OS12G36890.1), CSLD2 - cellulose synthase-like protein D 2 (LOC_OS06G02180.1), CESA8 - cellulose synthase A8 (LOC_OS07G10770.1), CESA2 - cellulose synthase A2 (LOC_OS03G59340.1), CESA7 - cellulose synthase A7 (LOC_OS10G32980.1)
References, PMID: 22629257

Participating genes (11): CESA1, CESA2, CESA4, CESA7, CESA8, CESA9, CSLD1, CSLD2, CSLD3, CSLD4, CSLD5